Caption: Electrochemical mechanism in ASSLSBs. a) Schematic illustrating the architecture of ASSLSBs; Reproduced with permission [99]. Copyright 2019, American Chemical Society. b) Fabrication pathway for solid‐state sulfur cathode composites; Reproduced with permission [100]. Copyright 2023, American Chemical Society. c) Schematic illustrating the synthesis process for the sulfur cathode composite material; Reproduced under terms of the CC‐BY license [108]. Copyright 2024, The Authors, published by Springer Nature. d) Schematic depicting the Li2S–AB–LPS and Li2S–AB/LPS‐type cathode fabrication process; Reproduced with permission [103]. Copyright 2021, Elsevier. e) Schematic illustrating the fabrication of a Li2S cathode via the in situ polymerization of DOL and GO; Reproduced with permission [97]. Copyright 2022, John Wiley and Sons
Paper: Designing with Li2S in Lithium–Sulfur Batteries: From Fundamental Chemistry to Practical Architectures. Hyeona Park, et al. Small. 2026 Jan 25;22(9). PMC12895229, F5
Pathway figure: Electrochemical mechanism in ASSLSBs
